EC 3.4.22.38: cathepsin K (BRENDA) (part 16 of 16)
Reaction: Broad proteolytic activity. With small-molecule substrates and inhibitors, the major determinant of specificity is P2, which is preferably Leu, Met > Phe, and not Arg

Protein in Cavia porcellus: studied in [Golovatch 2009]
Expression in Cavia porcellus: up-regulated (there is a 3fold increase in cathepsin K activity in the lungs of guinea pigs after 12 weeks smoke exposure) [Golovatch 2009]
Source tissue in Cavia porcellus: lung [Golovatch 2009]

Protein in Sus scrofa: Italian Duroc and Italian Large White breeds [Fontanesi 2010]
Variants in Sus scrofa: the single nucleotide polymorphism G15A in intron 4 of the porcine cathepsin K gene is associated with back fat thickness and production traits in Italian Duroc pigs, but not in Italian Large White pigs [Fontanesi 2010]
Names used in Sus scrofa: CTSK [Fontanesi 2010]

Protein in Mus musculus C57Bl6/J: C57Bl6/J mice [Boskey 2009]
Natural substrates and products in Mus musculus C57Bl6/J: cathepsin K plays a role in bone tissue development as well as skeletal remodeling, overview [Boskey 2009]

Protein in Mus musculus FVB/N: FVB/N mice [Srivastava 2008]

References:
[Boskey 2009] Boskey, A.L.; Gelb, B.D.; Pourmand, E.; Kudrashov, V.; Doty, S.B.; Spevak, L.; Schaffler, M.B. Ablation of cathepsin K activity in the young mouse causes hypermineralization of long bone and growth plates (2009), Calcif. Tissue Int., 84, 229-239.
[Srivastava 2008] Srivastava, M.; Steinwede, K.; Kiviranta, R.; Morko, J.; Hoymann, H.G.; Laenger, F.; Buhling, F.; Welte, T.; Maus, U.A. Overexpression of cathepsin K in mice decreases collagen deposition and lung resistance in response to bleomycin-induced pulmonary fibrosis (2008), Respir. Res., 9, 54.
[Golovatch 2009] Golovatch, P.; Mercer, B.A.; Lemaitre, V.; Wallace, A.; Foronjy, R.F.; D'Armiento, J. Role for cathepsin K in emphysema in smoke-exposed guinea pigs (2009), Exp. Lung Res., 35, 631-645.
[Fontanesi 2010] Fontanesi, L.; Scotti, E.; Buttazzoni, L.; DallOlio, S.; Davoli, R.; Russo, V. A single nucleotide polymorphism in the porcine cathepsin K (CTSK) gene is associated with back fat thickness and production traits in Italian Duroc pigs (2010), Mol. Biol. Rep., 37, 491-495.